Enzyme: phthalyl amidase
EC 3.5.1.79
Class: Hydrolases > Acting on carbon-nitrogen bonds, other than peptide bonds > In linear amides
Systematic name: phthalyl-amide amidohydrolase

Reaction
* a phthalylamide + H2O = phthalic acid + a substituted amine

Reactions in KEGG
* Phthalylamide + H2O <=> Phthalate + Amine (R05167)

Substrates
* phthalylamide; H2O

Products
* phthalic acid; substituted amine

Comment
* In the entry, "phthalyl" is used to mean "2-carboxybenzoyl". The enzyme from Xanthobacter agilis hydrolyses phthalylated amino acids, peptides, beta-lactams, aromatic and aliphatic amines. The substituent on nitrogen may be an alkyl group, but may also be complex, giving an amino acid or peptide derivative. Substitutions on the phthalyl ring include 6-F, 6-NH2, 3-OH, and a nitrogen in the aromatic ring ortho to the carboxy group attached to the amine. No cofactors are required

History
* EC 3.5.1.79 created 1999

References
* Briggs BS et al. Discovery, purification, and properties of o-phthalyl amidase from Xanthobacter agilis. J Mol Catal, B Enzym 2:53-69 (1996)
* Black TD et al. o-Phthalyl amidase in the synthesis of Loracarbef: process development using this novel biocatalyst. Biotechnol Lett 18:875-880 (1996)
* Costello C et al. Selective deprotection of phthalyl protected proteins. Tetrahedron Lett 37:7469-7472 (1996)
* Briggs BS and Zmijewski MJ. Enzyme from microbial source: phthalyl amidase. Chem Abstr 123:25010 (1995)
